Candidate Homo sapiens genes, from OCR of the figure and alias matching: LCK, FYN, DOK3, BIK, HCK, LYN, SYK, MTOR, BLNK, BTK, PLCG2, CD72

Caption: Simplified diagram showing some of the identified BCR pathway members. In red, activating members; in green, inhibiting members; for some members the precise final effect is not clear; in grey, other proteins known to be present but not identified. Full arrows: direct interaction/activation; dotted arrows: indirect interaction/activation. Data derived from Kyoto Encyclopedia of Genes and Genomes (KEGG) pathway [] and from published literature. KEGG is a widely used annotated database of pathways, ligands and genes (http://www.genome.jp/kegg/)
Paper: Phospho-proteomic analysis of mantle cell lymphoma cells suggests a pro-survival role of B-cell receptor signaling. Chiara Pighi, et al. Cell Oncol (Dordr). 2011 Apr;34(2):141-153. PMC3063577, F2
Pathway figure: Simplified diagram showing some of the identified BCR pathway members
